Kinetic measurements of one enzymatic reaction
Homo sapiens: glucuronosyltransferase (EC 2.4.1.17), UGT2B7 (P16662). Source: Glucuronidation of catechol estrogens by expressed human UDP-glucuronosyltransferases (UGTs) 1A1, 1A3, and 2B7 (PMID 9848110).
  forward direction; tissue liver; inhibited by Flunitrazepam; rate law Competitive inhibition; recombinant; pH 7.4, 37 °C; concentration(Flunitrazepam) 0 to 0.0002 M, Ki(Flunitrazepam) 9.3e-05 M
Homo sapiens: glucuronosyltransferase (EC 2.4.1.17), UGT1A1 (P22309). Source: Glucuronidation of catechol estrogens by expressed human UDP-glucuronosyltransferases (UGTs) 1A1, 1A3, and 2B7 (PMID 9848110).
  forward direction; tissue liver; inhibited by Flunitrazepam; rate law Competitive inhibition; recombinant; pH 7.4, 37 °C; concentration(Buprenorphine) 5e-08 to 1e-06 M, Ki(Flunitrazepam) 0.000206 M, concentration(Flunitrazepam) 0 to 0.0002 M

Reaction: UDPglucuronate + Buprenorphine <-> UDP + Buprenorphine O-glucuronide (SABIO-RK)